*Transport, Mitochondrial in Trypanosoma cruzi Dm28c
Subsystem of iIS312, a genome-scale metabolic model of Trypanosoma cruzi Dm28c. It holds 15 reactions.

1. CMP transport, mitochondria
   CMP [cytosol] ⇌ CMP [mitochondria]

2. Glycerol 3 phosphate shuttle
   Glycerol 3-phosphate [cytosol] → Glycerol 3-phosphate [mitochondria]

3. L-glutamine transport via electroneutral transporter
   L-Glutamine [cytosol] ⇌ L-Glutamine [mitochondria]

4. Glutamate transport  uniporter   mitochondrial
   L-Glutamate [cytosol] ⇌ L-Glutamate [mitochondria]

5. 12dgr LM transport
   1 2 Diacylglycerol L major [cytosol] ⇌ 1 2 Diacylglycerol L major [mitochondria]

6. Acetoacetate transport via diffusion, mitochondria
   Acetoacetate [cytosol] ⇌ Acetoacetate [mitochondria]

7. Facilitated diffusion
   DTMP [cytosol] ⇌ DTMP [mitochondria]

8. Thymd transport
   Thymidine [cytosol] ⇌ Thymidine [mitochondria]

9. ACP exchange
   Acyl carrier protein [cytosol] ⇌ Acyl carrier protein [mitochondria]

10. 3mgcoa transport
   3-Methylglutaconyl-CoA [cytosol] ⇌ 3-Methylglutaconyl-CoA [mitochondria]

11. Leucine mitochondrial transport
   L-Leucine [cytosol] ⇌ L-Leucine [mitochondria]

12. Valine reversible mitochondrial transport
   L-Valine [cytosol] ⇌ L-Valine [mitochondria]

13. Palmitoyl-CoA transport (mitochondria)
   Palmitoyl-CoA (n-C16:0CoA) [mitochondria] ⇌ Palmitoyl-CoA (n-C16:0CoA) [cytosol]

14. Glutathione(ox)transport,mitochondrial
   Oxidized glutathione [cytosol] ⇌ Oxidized glutathione [mitochondria]

15. Tyrosine mitochondrial transport via proton symport
   H+ [cytosol] + L-Tyrosine [cytosol] ⇌ H+ [mitochondria] + L-Tyrosine [mitochondria]